Methomyl
Mus musculus, Comparative Toxicogenomics Database, MeSH D008724

Methomyl results in increased expression of mRNA:
- Bax, Casp3 (PMID 34676817)

Methomyl results in decreased activity of protein:
- Kyat1, Kynu (PMID 7175100)

Methomyl results in decreased expression of mRNA:
- Bcl2 (PMID 34676817)

Effects on cell and tissue processes:
- Methomyl affects meiotic spindle assembly, in Oocytes (PMID 34676817)
- Methomyl affects meiotic spindle organization, in Oocytes (PMID 34676817)
- Methomyl results in increased mitochondrial depolarization, in Oocytes, Mitochondria (PMID 34676817)
- Methomyl affects oocyte maturation, in Oocytes (PMID 34676817)
- Methomyl affects polar body extrusion after meiotic divisions, in Oocytes (PMID 34676817)
- Methomyl affects reactive oxygen species metabolic process, in Oocytes (PMID 34676817)
- [Methomyl affects reactive oxygen species metabolic process] which results in increased abundance of Reactive Oxygen Species, in Oocytes (PMID 34676817)
